Phosphamidon
Gallus gallus, Comparative Toxicogenomics Database, MeSH D010707

Phosphamidon results in decreased activity of protein:
- ACHE, PNPLA6 (PMID 10509429)
